Pathway figure: Energy capture, delivery and dissipation in plants and microalgae
Paper: High-value biomass from microalgae production platforms: strategies and progress based on carbon metabolism and energy conversion. Han Sun, et al. Biotechnol Biofuels. 2018;11:227. PMC6100726, F3
Text mining of the figure suggests these Homo sapiens genes: TNFSF14, UCP1

Caption: Energy capture, delivery and dissipation in plants and microalgae. When pigment molecules in Photosystem II absorb light, electrons are passed along an electron acceptor chain and finally to NADP+ reductase. The ATP and NADPH generated in light reaction are used to fix CO2. The intermediates from CBB cycle are then to participate in anabolism. The delivery of energy in microalgae depends on various pathways like malate/oxaloacetate shuttle and photorespiration. The energy dissipation depends on pathways like water to water pathway, photorespiration and H+ dissipation
